Anti-Inflammatory Effects of Alpha-Galactosylceramide Analogs in Activated Microglia: Involvement of the p38 MAPK Signaling Pathway
Anti-Inflammatory Effects of α-Galactosylceramide Analogs in Activated Microglia: Involvement of the p38 MAPK Signaling Pathway. Yeon-Hui Jeong, et al. PLoS One. 2014;9(2):e87030. PMC3921125, F4

. Synthetic scheme of final modifications of the acyl chain resulting in 25 unique α-GalCer analogs.
